Pathway figure: Summary of the Effects of Nitrate, LBD37, 38, or 39, and PAP1 Overexpression on the Anthocyanin Biosynthesis Pathway.Anthocyanin-specific pathway steps in flavonoid metabolism are shown in a yellow background
Paper: Members of the LBD Family of Transcription Factors Repress Anthocyanin Synthesis and Affect Additional Nitrogen Responses in Arabidopsis. Grit Rubin, et al. Plant Cell. 2009 Nov;21(11):3567-3584. PMC2798321, F6
Possible Homo sapiens genes, matched automatically to the figure's text: AGT

Caption: Summary of the Effects of Nitrate, LBD37, 38, or 39, and PAP1 Overexpression on the Anthocyanin Biosynthesis Pathway.Anthocyanin-specific pathway steps in flavonoid metabolism are shown in a yellow background. Regulatory genes that were found to be considerably misexpressed in LBD OXs are shown in the yellow shaded box to the left. Black, blue, and purple circles mark the pathway steps/genes affected by NO3−, LBD37 OX, or PAP1 OX, respectively. Red arrows indicate repression and green arrows induction. The size of the circles gives an indication of the strength of the changes. Contents of cyanidin derivatives are low in N/NO3−-fed wild-type plants and N-limited LBD37, LBD38, and LBD39 OX lines and accumulate in N/NO3−-fed lbd37, lbd38, and lbd39 mutants and PAP1OXs (; ). Major quercetin- and kaempferol-glycosides were unchanged. PAL, phenylalanine ammonium lyase; C4H, cinnamate-4-hydroxylase; 4CL, 4-coumarate:CoA ligase; CHI, chalcone isomerase; FLS, flavonol synthase; FGT, flavonol glycosyltransferase; BAN, anthocyanidin reductase BANYULS; ANS, anthocyanidin synthase; AGT, anthocyanin glycosyltransferase; AAT, anthocyanin acyltransferase. Pathways are depicted according to .
